Caption: The coordination of plastid development and carotenoid metabolism. Carotenoid metabolic sink is enhanced during chloroplast-to-chromoplast transition. Locations of carotenoid pathway enzymes within chloroplasts and chromoplasts are shown based on subplastidial proteomic identification. Nucleus-encoded chloroplast proteins are synthesized in the cytosol as pre-proteins and post-translationally imported into the chloroplast through the TOC/TIC translocons. With the integration of retrograde communication with nucleus and protein quality control, the plastid development and carotenoid metabolism adapt to each other. The various molecules involved in retrograde signaling are numbered. ABI4, abscisic acid-insensitive 4; BCH, β-carotene hydrolase; CCD, carotenoid cleavage dioxygenase; Clp, Casein lytic proteinase; Cpn60, chaperonin 60; CrtISO, carotene isomerase; DXS, deoxy-D-xylulose 5-phosphate synthase; E2, E2 conjugase; FBN, Fibrillins; GLK, Golden2-like; GUN, genomes uncoupled; Hsp, Heat shock proteins; HY5, long hypocytol 5; HYDB, β-carotene hydroxylase; IEM, inner envelope membrane; J20, J-Protein 20; MEcPP, methylerythritol cyclodiphosphate; NCED, 9-cis-epoxycarotenoid dioxygenase; OR, ORANGE protein; PAP, 3-phosphoadenosine 5 -phosphate; PGM48, plastoglobule-localized metallopeptidase; PTOX, plastid terminal oxidase; ROS, reactive oxygen species; SP, suppressor of ppi1; SPP, stromal processing peptidase; Tic, translocon at the inner envelope membrane of chloroplasts; Toc, translocon at the outer envelope membrane of chloroplasts; Ub, ubiquitin; VDE, violaxanthin de-epoxidase; ZEP, zeaxanthin epoxidase.
Paper: “Omics” insights into plastid behavior toward improved carotenoid accumulation. Yuanyuan Li, et al. Front Plant Sci. 2022;13:1001756. PMC9583013, F2
Pathway figure: “Omics” insights into plastid behavior toward improved carotenoid accumulation
